Organism: Homo sapiens

Causal relations, from stimulus to outcome:
EGF (Pro-epidermal growth factor) [extracellular] up-regulates the activity of EGFR [receptor] by binding.
  Evidence (PMID 12297050; Homo sapiens): Epidermal growth factor (egf) regulates cell proliferation and differentiation by binding to the egf receptor (egfr) extracellular region, comprising domains i-iv, with the resultant dimerization of the receptor tyrosine kinase.

EGF [extracellular] up-regulates EGFR [receptor] by binding.
  Evidence (PMID 12648462; Homo sapiens): The mammalian ligands that bind the egf receptor (egfr [her1, erb-b1]) include egf, transforming growth factor- (tgf), heparin-binding egf-like growth factor (hb-egf), amphiregulin (ar), betacellulin (btc), epiregulin (epr), and epigen

RASA1 (Ras GTPase-activating protein 1) down-regulates HRAS by binding.
  Evidence (PMID 10394594; Homo sapiens): The Ras protein sits at the center of a many-tiered cascade of molecular interactions. Most of the proteins along this cascade are activated by phosphorylation, but Ras uses a bound guanine nucleotide to toggle between its on and off states. Ras hydrolyzes GTP to GDP fairly quickly, turning itself off, and a collection of GTPase-activating proteins (GAPs) speed up the processthe complex between human h-ras bound to guanosine diphosphate and the guanosine triphosphatase (gtpase)-activating domain of the human gtpase-activating protein p120gap (gap-334) in the presence of aluminum fluoride was solved.
  Evidence (PMID 9219684; Homo sapiens): The three-dimensional structure of the complex between human h-ras bound to guanosine diphosphate and the guanosine triphosphatase (gtpase)-activating domain of the human gtpase-activating protein p120gap (gap-334) in the presence of aluminum fluoride was solved at a resolution of 2.5 angstroms.

NF1 (Neurofibromin) down-regulates the activity of HRAS as a GTPase-activating protein.
  Evidence (PMID 24431436; Homo sapiens, neuron): Nf1encodes neurofibromin, a protein with multiple functions including ras inactivation (ras gtpase-activating protein or rasgap) and adenylyl cyclase (ac) activation

PTEN (Phosphatidylinositol 3,4,5-trisphosphate 3-phosphatase and dual-specificity protein phosphatase PTEN) up-regulates the activity of PTEN by dephosphorylation at Thr382 (DHYRYSDtTDSDPEN), Ser380 (EPDHYRYsDTTDSDP), Thr383 (HYRYSDTtDSDPENE).
  Evidence (PMID 22413754; Homo sapiens): Overall, our results suggest that PTEN autodephosphorylation may be a critical event in this process; thus a major protein substrate for PTEN may be PTEN itself. Various studies have demonstrated that PTEN is itself a phosphoprotein, and that the major sites of phosphorylation are found in an acidic stretch (DHYRYSDTTDSDPENE) near the C-terminus [1]. This prompted us to consider whether PTEN may autodephosphorylate these sites

PTEN down-regulates the activity of CREB1 [nuclear factor] by dephosphorylation at Ser119 (EILSRRPsYRKILND).
  Evidence (PMID 21385900; Mus musculus, MEF cell): Our study demonstrates that PTEN can dephosphorylate CREB at Ser133 and that PTEN protein phosphatase activity is required for CREB dephosphoryation. Moreover, we use both in vitro and in vivo experiments to show PTEN can dephosphorylate CREB in a phosphatase-dependent manner, suggesting that CREB is a substrate of PTEN nuclear phosphatase. Loss of Pten results in an elevated RNA level of multiple CREB transcriptional targets and increased cell proliferation, which can be reversed by a nonphosphorylatable CREB mutant or knockdown of CREB. These data reveal a mechanism for PTEN modulation of CREB-mediated gene transcription and cell growth.

PTEN down-regulates the quantity of PIP3 (small molecule) [receptor] by chemical modification.
  Evidence (PMID 11875759; Homo sapiens): PTEN dephosphorylates PI3P, lowering its cellular levels and resulting in the down-regulation of AKT.

PIP3 (small molecule) [receptor] up-regulates the activity of PDPK1 by relocalization.
  Evidence (PMID 9637919; Chlorocebus aethiops): In response to PDGF, binding of ptdlns (3,4,5)p3 and/or ptdlns(3,4)p2 to the PH domain of PDK-1 causes its translocation to the plasma membrane where it co-localises with PKB, significantly contributing to the scale of PKB activation.
  Evidence (PMID 21798082; Homo sapiens): Pip3 acts in turn as a docking site for two kinases, phosphoinositide-dependent kinase 1 (PDK1) and AKT, and the subsequent phosphorylation of AKT at serine 308 by PDK1, leading to AKT activation.

PIP3 (small molecule) [receptor] up-regulates the activity of PDPK1 by chemical activation.
  Evidence (PMID 9094314; in vitro): We tested the kinase in the presence of several inositol phospholipids and found that only low micromolar concentrations of the D enantiomers of either phosphatidylinositol 3,4,5-triphosphate (PtdIns(3,4,5)P3) or PtdIns(3,4)P2 were effective in potently activating the kinase, which has been named PtdIns(3,4,5)P3-dependent protein kinase-1 (PDK1)

PIP3 (small molecule) [receptor] up-regulates the activity of AKT (protein family) by relocalization.
  Evidence (PMID 23633519; Homo sapiens, prostate gland cancer cell): Akt is a serine-threonine protein kinase that plays important roles in cell growth, proliferation and apoptosis. It is activated after binding to phosphatidylinositol phosphates pips) with phosphate groups at positions 3,4 and 3,4,5 on the inositol ring.

EGFR (Epidermal growth factor receptor) [receptor] up-regulates the activity of EGFR [receptor] by phosphorylation at Tyr1016 (DVVDADEyLIPQQGF), Tyr1110 (GSVQNPVyHNQPLNP), Tyr1069 (EDSFLQRySSDPTGA), Tyr1092 (TFLPVPEyINQSVPK), Tyr1172 (ISLDNPDyQQDFFPK), Tyr869 (LGAEEKEyHAEGGKV), Tyr1197 (STAENAEyLRVAPQS).
  Evidence (PMID 16122376; Mus musculus, 32D cell; Dimerization mediated by a beta hairpin, which protudes from the S1 domains of each ligand bound monomer): EGFR possesses three major and two minor tyrosine autophosphorylation sites located at Y1068, Y1148, Y1173, and at Y992 and Y1086 respectively. In addition, EGFR Y1114 is preceded by glutamic acid (Figure 1), which should be preferred by the EGFR kinase as indicated in previous work
  Evidence (PMID 10653583; Homo sapiens; Dimerization mediated by a beta hairpin, which protudes from the S1 domains of each ligand bound monomer): After binding of epidermal growth factor (EGF), the EGF receptor (EGFR) becomes autophosphorylated via tyrosine.
  Evidence (PMID 10635327; Homo sapiens): Initially, an autophosphorylation reaction creates docking sites for several signaling proteins, including a Cbl binding site at tyrosine 1045 of EGFR.

EGFR [receptor] up-regulates the activity of GRB2 by binding.
  Evidence (PMID 7518560; Mus musculus, NIH-3T3 cell): Erbb1 recruites grb2 through sh2 domain;from these studies, we concluded that grb2 binds directly to the egfr at y-1068, to a lesser extent at y-1086, and indirectly at y-1173. Egfr has six binding sites for the adapter protein grb2, and erbb4 has five, each with different binding strength several tyrosine-based motifs recruit a number of signal transducers to the phosphorylated form of erbb1 such as the adaptor proteins growth-factor-receptor bound-2 (grb2) and src-homology-2-containing (shc).
  Evidence (PMID 16729043; in vitro, HeLa cell): We determined interaction partners to all cytosolic tyrosine residues of the four members of the ErbB-receptor family in an unbiased fashion by quantitative proteomics using pull-down experiments with pairs of phosphorylated and nonphosphorylated synthetic peptides. Each receptor had characteristic preferences for interacting proteins and most interaction partners had multiple binding sites on each receptor. EGFR and ErbB4 had several docking sites for Grb2, while ErbB3 was characterized by six binding sites for PI3K.

EGFR [receptor] up-regulates CBL by relocalization.
  Evidence (PMID 16829981; Homo sapiens; Cbl binds directly to Tyr1045 receptors): Likewise, cbl is recruited to erbb1 either directly (tyr1045), or indirectly, trough grb2

EGFR [receptor] acts, with unknown effect, on GRB2 by phosphorylation at Tyr209 (TGMFPRNyVTPVNRN).
  Evidence (PMID 11726515; Homo sapiens, A-431 cell): Phosphorylation of grb2 by bcr/abl or egf receptor reduced its sh3-dependent binding to sos in vivo, but not its sh2-dependent binding to bcr/abl. Tyr209 within the c-terminal sh3 domain of grb2 was identified as one of the tyrosine phosphorylation sites

EGFR [receptor] up-regulates PIK3R1 by binding.
  Evidence (PMID 26918608; Homo sapiens, MCF-7 cell, breast cancer cell): p85alpha promotes nucleolin transcription and subsequently enhances EGFR mRNA stability and EGF-induced malignant cellular transformation.
  Evidence (PMID 14967450; Homo sapiens): The egf-r coimmunoprecipitated with p85 alpha

HRAS (GTPase HRas) up-regulates BRAF by binding.
  Evidence (PMID 7706312; Mus musculus, NIH-3T3 cell): Association of B-Raf with immobilized Ras occurred independently of prior stimulation of cells with serum, suggesting that primarily the production of GTP-Ras by mitogen stimulation is critical for the formation of B-Raf_GTP-Ras complexes.
  Evidence (PMID 18098337; Homo sapiens): BRAF kinase is a downstream target of KRAS and activates the MAPK pathway.

CREB1 (Cyclic AMP-responsive element-binding protein 1) [nuclear factor] up-regulates Survival (phenotype) (indirect).
  Evidence (PMID 20660310; Homo sapiens): beta-catenin/CBP-driven transcription is critical for maintenance of an undifferentiated/proliferative state

PDPK1 (3-phosphoinositide-dependent protein kinase 1) acts, with unknown effect, on PDPK1 by phosphorylation at Ser25 (VVLCSCPsPSMVRTQ), Ser410 (GLPQRSGsNIEQYIH), Ser393 (MQVSSSSsSHSLSAS), Ser396 (SSSSSSHsLSASDTG).
  Evidence (PMID 10455013; Homo sapiens): 3-phosphoinositide-dependent protein kinase-1 (pdk1) expressed in unstimulated 293 cells was phosphorylated at ser-25, ser-241, ser-393, ser-396 and ser-410 and the level of phosphorylation of each site was unaffected by stimulation with insulin-like growth factor-1. Mutation of ser-241 to ala abolished pdk1 activity, whereas mutation of the other phosphorylation sites individually to ala did not affect pdk1 activity

PDPK1 up-regulates the activity of AKT (protein family) by phosphorylation at Thr308 (KDGATMKtFCGTPEY).
  Evidence (PMID 15743829; Homo sapiens): 3-phosphoinositide-dependent kinase 1 (PDK1) phosphorylates the activation loop of a number of protein serine/threonine kinases of the AGC kinase superfamily, including protein kinase B (PKB; also called Akt),
  Evidence (PMID 15718470; Homo sapiens): Akt/PKB activation requires the phosphorylation of Thr308 in the activation loop by the phosphoinositide-dependent kinase 1 (PDK1) and Ser473 within the carboxyl-terminal hydrophobic motif by an unknown kinase.

PDPK1 up-regulates the activity of PDPK1 by phosphorylation at Ser241 (SKQARANsFVGTAQY).
  Evidence (PMID 11481331; Homo sapiens): In terms of the modulation of PDK1 activity by reversible phosphorylation, five pS sites have been identified on PDK1 in vivo, but only one of these sites, Ser-241 in the activation loop of PDK1, is essential for activity. It seems likely that PDK1 autophosphorylates itself on this residue.
  Evidence (PMID 10455013; Homo sapiens): Pdk1 is itself phosphorylated in vivo and whether phosphorylation plays a role in regulating its activity/ phosphorylation of ser-241 is essential for the activity of 3-phosphoinositide-dependent protein kinase-1

PDPK1 destabilizes PDPK1 by phosphorylation at Ser241 (SKQARANsFVGTAQY).
  Evidence (PMID 12177059; in vitro): PDK1 kinase activity is negatively regulated by binding to 14-3-3 through the PDK1 autophosphorylation site Ser-241. PDK1 binds to 14-3-3 in vivo and in vitro through the residues surrounding the autophosphorylation site Ser-241 and that the association is achieved only when Ser-241 has been phosphorylated

PDPK1 up-regulates the activity of MEK1/2 (protein family) by phosphorylation.
  Evidence (PMID 15175348; Homo sapiens, HEK-293 cell): In vitro kinase assay revealed that the direct targets of pdk1 in the mapk pathway were the upstream mapk kinases mek1 and mek2. The identified pdk1 phosphorylation sites in mek1 and mek2 are ser222 and ser226, respectively, and are known to be essential for full activation

PDPK1 up-regulates MEK1/2 (protein family) by phosphorylation.
  Evidence (PMID 15175348; Homo sapiens): The identified pdk1 phosphorylation sites in mek1 and mek2 are ser222 and ser226, respectively, and are known to be essential for full activation.

BRAF (Serine/threonine-protein kinase B-raf) up-regulates the activity of MEK1/2 (protein family) by phosphorylation.
  Evidence (PMID 8413257; in vitro): Raf-1 phosphorylation of MEK activated it, as judged by its ability to stimulate the phosphorylation of myelin basic protein by glutathione S-transferase-ERK1.
  Evidence (PMID 8131746; Mus musculus): Activation of mek family kinases requires phosphorylation of two conserved ser/thr residueserine residues 218 and 222 of human mek1 are the primary sites for phosphorylation by c-raf.
  Evidence (PMID 21900390; Homo sapiens): BRAFV600E has been shown to initiate thyroid follicular cell transformation. The BRAFV600E mutation disrupts the hydrophobic interaction, enabling the BRAF kinase to fold into a catalytically active formation, resulting in an almost 500-fold increase in kinase activity. Mutant BRAF can dimerize and activate MEK without Ras activation.

BRAF up-regulates MEK1/2 (protein family) by phosphorylation.
  Evidence (PMID 8668348; Homo sapiens): We show that, consequently, b-raf interacts with mek-1 and mek-2 with a better affinity than does c-raf-1, thus strengthening the notion that b-raf is a stronger mek activator than c-raf-l.

CBL (E3 ubiquitin-protein ligase CBL) destabilizes EGFR [receptor] by ubiquitination.
  Evidence (PMID 20332299; Homo sapiens): Ligand binding to EGFR also leads to rapid internalization and proteosomal/lysosomal degradation of the receptors. This process results in a dramatic downregulation of both total and cell surface receptors. EGF-induced degradation of EGFR is thought to be initiated by phosphorylation of tyrosine 1045 of the receptor followed by binding of Cbl adaptor proteins and ubiquitination of the receptor. Internalized EGFR is transported to early endosomes where receptor-ligand complexes are sorted for either degradation or recycling to the cell surface.

CBL down-regulates PIK3R1 by ubiquitination.
  Evidence (PMID 11526404; Homo sapiens, T-lymphocyte): Cbl-b, a ring-type e3 ubiquitin protein ligase, is implicated in setting the threshold of t lymphocyte activation. The p85 regulatory subunit of phosphatidylinositol 3 kinase (pi3k) was identified as a substrate for cbl-b. We have shown that cbl-b negatively regulated p85 in a proteolysis-independent manner.

PIK3R1 (Phosphatidylinositol 3-kinase regulatory subunit alpha) up-regulates the quantity of PIP3 (small molecule) [receptor] (indirect).
  Evidence (PMID 21798082; Rattus norvegicus): Phosphorylated irs then acts as docking site to recruit and activate phosphatidylinositol-3-kinase (pi3k) which phosphorylates membrane phospholipids, generating phosphoinositide-3,4,5-triphosphate (pip3) from phosphoinositide-4,5-biphosphate. (pip2).

PIK3R1 up-regulates the activity of PIK3CA by binding.
  Evidence (PMID 14665640; Chlorocebus aethiops, COS cell): Signal transduction pathways triggered by Tie2 have been extensively examined. Tyr-1101of Tie2 directly associates in a phosphotyrosine (pTyr)-dependent manner with the p85 regulatory subunit of phosphatidylinositol (PI) 3-kinase, which in turn activate PI 3-kinase, leading to cell motility and survival

GRB2 (Growth factor receptor-bound protein 2) up-regulates CBL by relocalization.
  Evidence (PMID 11823423; Homo sapiens; GRB2 is an adapter protein that provides a critical link between cell surface growth factor receptors and the Ras signaling pathway.): The underlying mechanism seems to involve recruitment of a grb2 c-cbl complex to grb2-specific docking sites of egfr, and concurrent acceleration of receptor ubiquitylation and desensitization.

GRB2 up-regulates the activity of SOS1 by relocalization.
  Evidence (PMID 8479541; Homo sapiens; GRB2 associated guanine nucleotide exchange factor Sos activates Ras through the exchange of GDP for GTP): Furthermore, our results indicate that the interaction domains of sos1 and grb2 have evolved so as to bind ligands not with maximal strength but with specificities and affinities that maintain cooperativity. Grb2 binds and activates sos, which then activates ras, and this activates p110 independently of p85.
  Evidence (PMID 23452850; Mus musculus, embryonic cell line; GRB2 associated guanine nucleotide exchange factor Sos activates Ras through the exchange of GDP for GTP): Interaction domains of sos1/grb2 are finely tuned for cooperative control of embryonic stem cell fate.
  Evidence (PMID 10570290; Homo sapiens, U-937 cell; GRB2 associated guanine nucleotide exchange factor Sos activates Ras through the exchange of GDP for GTP): Grb2 binds and activates sos, which then activates ras, and this activates p110 independently of p85.

AKT (protein family: AKT1, AKT2, AKT3) up-regulates the activity of CREB1 [nuclear factor] by phosphorylation at Ser119 (EILSRRPsYRKILND).
  Evidence (PMID 9829964; Homo sapiens): The nuclear factor CREB stimulates the expression of cellular genes following its protein kinase A-mediated phosphorylation at Ser-133. Ser-133 phosphorylation, in turn, activates target gene expression by promoting recruitment of the co-activator CBP.  When overexpressed in serum-stimulated cells, Akt/PKB potently induced Ser-133 phosphorylation of CREB and promoted recruitment of CBP.

AKT (protein family) down-regulates BRAF by phosphorylation at Thr440 (EDRNRMKtLGRRDSS), Ser364 (FGQRDRSsSAPNVHI), Ser428 (GPQRERKsSSSSEDR).
  Evidence (PMID 10869359; Homo sapiens): We show that phosphorylation of b-raf by akt occurs at multiple residues within its amino terminal regulatory domain, at both the conserved and unique phosphorylation sites. Akt phosphorylated b-raf on s364 and s428 to inactivate its kinase activity b-raf contains three akt consensus sites, table i. One site, ser364 is conserved with c-raf;however, two sites, ser428 and thr439, are unique to b-raf

AKT (protein family) up-regulates the activity of mTORC1 (complex) by phosphorylation.
  Evidence (PMID 20138985; Homo sapiens, muscle, skeletal muscle, myotube): Pras40 is an insulin-regulated inhibitor of the mtorc1 protein kinase. Insulin stimulates akt/pkb-mediated phosphorylation of pras40, which prevents its inhibition of mtorc1 in cells and in vitro. Phosphorylation of pras40 on thr246 by pkb/akt facilitates efficient phosphorylation of ser183 by mtorc1.
  Evidence (PMID 19593385; Mus musculus, 3T3-L1 cell): In examining the requirements for different Akt-mediated phosphorylation sites on TSC2, we find that only TSC2 mutants lacking all five previously identified Akt sites fully block insulin-stimulated mTORC1 signaling in reconstituted Tsc2 null cells, and this mutant also inhibits adipogenesis

PIK3CA (Phosphatidylinositol 4,5-bisphosphate 3-kinase catalytic subunit alpha isoform) up-regulates the quantity of PIP3 (small molecule) [receptor] by chemical modification.
  Evidence (PMID 24367090; Homo sapiens; AKT is a serine-threonine protein kinase that plays important roles in cell growth, proliferation and apoptosis. It is activated after binding to phosphatidylinositol phosphates (PIPs) with phosphate s at positions 3, 4 and 3,4,5 on the inositol ring): Insulin activation of phosphoinositide 3-kinase (pi3k) signaling regulates glucose homeostasis through the production of phosphatidylinositol 3,4,5-trisphosphate (pip3). The dual-specificity phosphatase and tensin homolog deleted on chromosome 10 (pten) blocks pi3k signaling by dephosphorylating pip3, and is inhibited through its interaction with phosphatidylinositol 3,4,5-trisphosphate-dependent rac exchanger 2
  Evidence (PMID 24647478; Homo sapiens; AKT is a serine-threonine protein kinase that plays important roles in cell growth, proliferation and apoptosis. It is activated after binding to phosphatidylinositol phosphates (PIPs) with phosphate s at positions 3, 4 and 3,4,5 on the inositol ring): Stimulation of tyrosine kinase receptors initiates a signaling cascade that activates pi3k. Activated pi3k uses pip2 to generate pip3, which recruit akt to the plasma membrane through its pleckstrin homology (ph) domain, permitting its activation by pdks.

SOS1 (Son of sevenless homolog 1) up-regulates the activity of HRAS as a guanine nucleotide exchange factor.
  Evidence (PMID 23132018; Homo sapiens): The enhancement of H-Ras GTP levels induced by oncogenic K-Ras was abrogated when the expression of endogenous Sos was suppressed, implicating Sos as an essential intermediate in the cross talk between oncogenic K-Ras and WT H-Ras.

SOS1 up-regulates KRAS as a guanine nucleotide exchange factor.
  Evidence (PMID 25624485; Homo sapiens; Ras proteins bind GDP/GTP and possess intrinsic GTPase activity.): Because the KRAS-GDP to KRAS-GTP transition catalyzed by the GEF, son of sevenless 1 (SOS1), represents the rate-limiting step for nucleotide exchange, disrupting the activating SOS1/KRAS protein interaction has also been the focus of drug development efforts

mTORC1 (complex: MTOR, RPTOR, DEPTOR, AKT1S1, MLST8) up-regulates the activity of mTORC1 (complex) by phosphorylation.
  Evidence (PMID 18372248; Mus musculus, NIH-3T3 cell): We propose that after mtorc1 kinase activation by upstream regulators, pras40 is phosphorylated directly by mtor, thus contributing to the relief of pras40-mediated substrate competition. We also find that mutation of ser-221 to ala increases the inhibitory activity of pras40 toward mtorc1.

mTORC1 (complex) up-regulates Proliferation (phenotype) (indirect).
  Evidence (PMID 20508131; Homo sapiens, HEK-293 cell): The mammalian target of rapamycin complex 1 (mTORC1) integrates mitogen and nutrient signals to control cell proliferation and cell size.
  Evidence (PMID 15829723; Homo sapiens, skeletal muscle): Phosphorylation of mTOR by Akt leads to mTOR activation (40, 52) and the subsequent activation of p70S6K (47). This latter event has great potential importance for the promotion of muscle growth by the IGF-I/Akt/mTOR pathway, because p70S6k is a potent stimulator of protein synthesis that can be activated by increases in muscle contraction

MEK1/2 (protein family: MAP2K2, MAP2K1) down-regulates MEK1/2 (protein family) (indirect).
  Evidence (PMID 18481201; Homo sapiens): Pd98059, a specific inhibitor of mek in addition, immunoblot and immunostaining analysis revealed that phosphorylation of erk was increased by treatment with sb203580;whereas pd98059 increased the phosphorylation of p38, which implies a seesaw-like balance between erk and p38 phosphorylation.

MEK1/2 (protein family) up-regulates ERK1/2 (protein family) by phosphorylation.
  Evidence (PMID 11971971; Homo sapiens): Mapk1 is phosphorylated by map2k1/mek1 and map2k2/mek2 on thr-185 and tyr-187 in response to external stimuli like insulin or ngf. Both phosphorylations are required for activity.

KRAS (GTPase KRas) up-regulates the activity of BRAF by binding.
  Evidence (PMID 21779497; Homo sapiens): The raf family of proteins (raf-1, a-raf, and b-raf) is serine/threonine kinases that bind to the effector region of ras-gtp, thus inducing translocation of the protein to the plasma membrane. Once there, raf proteins are activated and phosphorylated by different protein kinases.

KRAS up-regulates PIK3CA by binding.
  Evidence (PMID 21779497; Homo sapiens): Grb2 binds and activates sos, which then activates ras, and this activates p110 independently of p85./it was also described that ras interacts with pi3k in a direct manner./lysine residue 227 is essential for the interaction of ras with pi3k phosphatidylinositol 3-kinase (pi3k) is one of the main effector pathways of ras, regulating cell growth, cell cycle entry, cell survival, cytoskeleton reorganization, and metabolism.

ERK1/2 (protein family: MAPK3, MAPK1) down-regulates BRAF by phosphorylation at Thr401 (STTGLSAtPPASLPG).
  Evidence (PMID 21135229; Homo sapiens): We show that b-raf is a calcineurin substrate;among calcineurin target residues on b-raf is t401, a site of negative feedback phosphorylation by erk1/2. Blocking calcineurin activity in _ cells prevents dephosphorylation of b-raf t401 and decreases b-raf and erk1/2 activities.

ERK1/2 (protein family) down-regulates the activity of SOS1 by phosphorylation at Ser1197 (KAYSPRYsISDRTSI), Ser1132 (TLPHGPRsASVSSIS), Ser1167 (ESAPAESsPSKIMSK).
  Evidence (PMID 8816480; Chlorocebus aethiops, COS cell): In this report, we describe the identification of five map kinase sites (s-1137, s-1167, s-1178, s-1193, and s-1197) on hsos1Replacing the MAP kinase phosphorylation sites with alanine residues results in an increase in the binding affinity of Grb2 to hSos1
  Evidence (PMID 20724475; Homo sapiens, lung, breast): ERK activation was sufficient for the SOS1 phosphorylation and resulting inhibition of EGF-induced Ras activation. This result also showed that SOS1 could be phosphorylated by ERK in the absence of association with EGFR at the plasma membrane, which is a phosphotyrosine-dependent process.

ERK1/2 (protein family) down-regulates SOS1 by phosphorylation at Ser1178 (IMSKHLDsPPAIPPR), Ser1193 (QPTSKAYsPRYSISD).
  Evidence (PMID 20724475; Homo sapiens): ERK activation was sufficient for the SOS1 phosphorylation and resulting inhibition of EGF-induced Ras activation. This result also showed that SOS1 could be phosphorylated by ERK in the absence of association with EGFR at the plasma membrane, which is a phosphotyrosine-dependent process.

ERK1/2 (protein family) up-regulates Proliferation (phenotype) (indirect).
  Evidence (PMID 24743741; Homo sapiens): Activation of PDGFRα stimulates proliferation of PDGFRα(+) cells through PI3K-Akt and MEK2-MAPK signaling pathways, and aberrant accumulation of PDGFRα(+) cells was conspicuous in muscles of patients with both genetic and non-genetic muscle diseases.
  Evidence (PMID 11602185; Homo sapiens, monocyte, skeletal muscle): The GM-CSF promoted cell survival and proliferation correlated with MEK-1 dependent ERK1/2, Elk-1 and CREB phosphorylation and Egr-1, c-Fos expression as well as with increased STAT-5, AP-1, c-Myb and NF-kappaB DNA-binding.
  Evidence (PMID 19819937; Homo sapiens): In addition to the JAK2–STAT5 pathway, the Ras GTPase–extracellular signal-regulated kinase (Ras–ERK) pathway has also been implicated in signaling of IL-5 and is important for IL-5-dependent cell survival, proliferation and differentiation of eosinophils.
  Evidence (PMID 20219869; Mus musculus): Furthermore, stimulation of myoblasts with CCL2, CCL3, or CCL4 was sufficient to induce phosphorylation and activation of ERK1/2. This outcome may be functionally important because ERK1/2 activation is a component of the pathway through which many mitogenic growth factors can stimulate cell proliferation.

ERK1/2 (protein family) up-regulates the activity of JUN [nuclear factor] by phosphorylation.
  Evidence (PMID 23616010; Homo sapiens, SW-620 cell): The results revealed that PAR2-AP and FVIIa could upregulate c-Jun expression and c-Jun phosphorylation in SW620 cells in a time-dependent manner. The effect of FVIIa was significantly blocked by anti-TF and anti-PAR2 antibodies. Protein kinase C_ (PKC_) inhibitor safingol and extracellular signal-regulated kinase 1 and 2 (ERK1/2) inhibitor U0126 abrogated the activation of c-Jun
  Evidence (PMID 12509763; Homo sapiens, lung cancer cell line): Substrates for ERK1/2 include nuclear proteins such as C-JUN, this leads to activation of the AP-1 transcription factor, which is made up of FOS-JUN heterodimers.

ERK1/2 (protein family) up-regulates ELK1 [nuclear factor] by phosphorylation at Ser383 (IHFWSTLsPIAPRSP), Ser422 (LSTPVVLsPGPQKP), Ser324 (RDLELPLsPSLLGGP), Thr336 (GGPGPERtPGSGSGS), Ser389 (LSPIAPRsPAKLSFQ).
  Evidence (PMID 7889942; Homo sapiens): Erki phosphorylates five c-terminal sites in elk-i (s324, t336, s383, s389 and s422) with varying degrees of efficiency.
  Evidence (PMID 7618106; Homo sapiens): The tcf protein elk-1 is phosphorylated by the jnk and erk groups of mitogen-activated protein (map) kinases causing increased dna binding, ternary complex formation, and transcriptional activation

ERK1/2 (protein family) up-regulates the activity of ELK1 [nuclear factor] by phosphorylation.
  Evidence (PMID 23616010; Homo sapiens): Erk also undergoes rapid translocation into the nucleus, where it phosphorylates and activates a variety of transcription factor targets, including sp1, e2f, elk-1, and ap1.

JUN (Transcription factor Jun) [nuclear factor] up-regulates Proliferation (phenotype) (indirect).
  Evidence (PMID 9878062; Homo sapiens): Functional data suggest that c-Jun is not merely a target for activation by many of the extracellular stimuli, but that it plays a role in mediating the cellular response. In the case of growth control, three lines of evidence suggest that the transcription factor AP-1, which is composed of Fos–Jun and Jun–Jun dimers, mediates cell proliferation in response to external growth signals in the form of peptide growth factors.

ELK1 (ETS domain-containing protein Elk-1) [nuclear factor] up-regulates Cell_growth (phenotype) (indirect).
  Evidence (PMID 23426362; Homo sapiens): AR required ELK1 to up-regulate a major subset of its target genes that was strongly and primarily enriched for cell growth functions

Genes: AKT1, AKT1S1, AKT2, AKT3, BRAF, CBL, CREB1, DEPTOR, EGF, EGFR, ELK1, GRB2, HRAS, JUN, KRAS, MAP2K1, MAP2K2, MAPK1, MAPK3, MLST8, MTOR, NF1, PDPK1, PIK3CA, PIK3R1, PTEN, RASA1, RPTOR, SOS1

Pathway: Glioblastoma Multiforme
SIGNOR pathway: SIGNOR-GBM

Glioblastoma Multiforme (GBM) is one of the most common and aggresive type of brain cancers. Ninetyseven percent of tumors belong to the 'classical' subtype, and carry extra copies of the epidermal growth factor receptor (EGFR) gene, and most have higher than normal expression of epidermal growth factor receptor (EGFR), whereas the gene TP53, which is often mutated in glioblastoma, is rarely mutated in this subtype. Downstream signaling of many RTKs, including EGFR, lead to activation of the PI3K/AKT/mTOR and RAS/RAF/MAPK secondary messenger systems. Dysregulation of these intracellular signaling pathways often occurs in GBM.PTEN is an endogenous inhibitor of PI3K and RAS, and it is often lost or mutated in GBM. Other signaling molecules in the PI3K and RAS pathways are also commonly mutated in GBM. These alterations further contribute to inappropriate P13K and RAS activity in GBM.